Reaction: L-lysine = (3S)-3,6-diaminohexanoate
Mass and charge balanced.
Compounds:
- L-lysine (MNXM1364268; chebi:32551), C6H15N2O2, charge 1, SMILES [NH3+]CCCC[C@H]([NH3+])C(=O)[O-]
- (3S)-3,6-diaminohexanoate (MNXM1865; chebi:57434), C6H15N2O2, charge 1, SMILES [NH3+]CCC[C@H]([NH3+])CC(=O)[O-]

The same reaction in each source database:
- BiGG: (3S)-3,6-Diaminohexanoate = L-Lysine
- KEGG: L-Lysine <=> (3S)-3,6-Diaminohexanoate
- MetaCyc: L-lysine => L-beta-lysine
- Rhea: L-lysine = (3S)-3,6-diaminohexanoate
- ModelSEED: L-Lysine = L-beta-Lysine
- VMH: L-lysine => (3S)-3,6-Diaminohexanoate

Names: Lysine 2,3-aminomutase; L-lysine 2,3-aminomutase; L-Lysine 2,3-aminomutase; R00461; lysine 2,3-aminomutase
EC numbers: 5.4.3.2 (lysine 2,3-aminomutase)
Source identifiers: BiGG LYSAM, KEGG R00461, MetaCyc LYSINE-23-AMINOMUTASE-RXN, Rhea 19177, ModelSEED rxn00321, VMH LYSAM
MetaNetX MNXR101254
